A KEGG ortholog group

[Pathways]
- Biofilm formation - Vibrio cholerae (map05111)

[Functional classification]
- Enzymes > 3. Hydrolases > 3.1  Acting on ester bonds > 3.1.4  Phosphoric-diester hydrolases > 3.1.4.52  cyclic-guanylate-specific phosphodiesterase

Name of this ortholog: c-di-GMP phosphodiesterase
KEGG ortholog K20964
Symbol: cdpA
EC: 3.1.4.52

[Cross-references]
- COG: COG2199 COG2200 COG3287
- GO: 0071111

[References]
- Tamayo R et al. Role of cyclic Di-GMP during el tor biotype Vibrio cholerae infection: characterization of the in vivo-induced cyclic Di-GMP phosphodiesterase CdpA. Infect Immun 76:1617-27 (2008) doi:10.1128/IAI.01337-07
